Tetrazepam (INN)
KEGG drug D07277
Also called: Myolastan (TN)

Properties:
  Formula: C16H17ClN2O
  Exact mass: 288.1029
  Mol weight: 288.77

Efficacy:
  Muscle relaxant

Interactions:
  Drug interaction

Class:
  Musculo-skeletal system agent
  DG02029  Muscle relaxant
  DG01974  Centrally acting muscle relaxant

Classification:
  Anatomical Therapeutic Chemical (ATC) classification > M MUSCULO-SKELETAL SYSTEM > M03 MUSCLE RELAXANTS > M03B MUSCLE RELAXANTS, CENTRALLY ACTING AGENTS > M03BX Other centrally acting agents > M03BX07 Tetrazepam
  Drug groups > Musculo-skeletal system agent > DG02029  Muscle relaxant > DG01974  Centrally acting muscle relaxant
  Narcotics and psychotropics in Japan [br08308.html] > Psychotropics by Cabinet order Article 3 (78 substances)

Comment:
  ATC code: M03BX07

Cross-references:
  CAS: 10379-14-3
  PubChem: 51091615
  LigandBox: D07277
  NIKKAJI: J10.468J
